# ST3GAL1, ST3 beta-galactoside alpha-2,3-sialyltransferase 1 (Homo sapiens)

Lipid-related gene in the LIPID MAPS Proteome Database (LMP000994). Gene ID 6482. UniProt Q11201.

Synonyms: Gal-NAc6S; SIAT4A; SIATFL; ST3GalA; ST3GalA.1; ST3GalIA; ST3GalIA,1; ST3O
Map Location: 8q24.22
EC Number: 2.4.99.4
Summary: The protein encoded by this gene is a type II membrane protein that catalyzes the transfer of sialic acid from CMP-sialic acid to galactose-containing substrates. The encoded protein is normally found in the Golgi but can be proteolytically processed to a soluble form. Correct glycosylation of the encoded protein may be critical to its sialyltransferase activity. This protein, which is a member of glycosyltransferase family 29, can use the same acceptor substrates as does sialyltransferase 4B. Two transcript variants encoding the same protein have been found for this gene. Other transcript variants may exist, but have not been fully characterized yet. [provided by RefSeq, Jul 2008]
Catalytic Activity: CMP-N-acetylneuraminate + beta-D-galactosyl- 1,3-N-acetyl-alpha-D-galactosaminyl-R = CMP + alpha-N- acetylneuraminyl-2,3-beta-D-galactosyl-1,3-N-acetyl-alpha-D- galactosaminyl-R.
Function: It may be responsible for the synthesis of the sequence NeuAc-alpha-2,3-Gal-beta-1,3-GalNAc- found on sugar chains O- linked to Thr or Ser and also as a terminal sequence on certain gangliosides. SIAT4A and SIAT4B sialylate the same acceptor substrates but exhibit different Km values.
Pathway: Protein modification; protein glycosylation.
Ptm: The soluble form derives from the membrane form by proteolytic processing.
Similarity: Belongs to the glycosyltransferase 29 family.
Subcellular Location: Golgi apparatus, Golgi stack membrane; Single-pass type II membrane protein. Secreted. Note=Membrane- bound form in trans cisternae of Golgi. Secreted into the body fluid.
Tissue Specificity: Expressed in several tissues. Highest expression in lung, liver, skeletal muscle, kidney, pancreas, spleen and placenta.
KEGG pathways: Glycosaminoglycan biosynthesis - keratan sulfate; Mucin type O-Glycan biosynthesis
Reactome pathways: Keratan sulfate biosynthesis; Sialic acid metabolism
GO function: beta-galactoside (CMP) alpha-2,3-sialyltransferase activity (ISS)
GO process: N-acetylneuraminate metabolic process (ISS); O-glycan processing (TAS); carbohydrate metabolic process (TAS); cellular protein metabolic process (TAS); cellular protein modification process (TAS); glycosaminoglycan metabolic process (TAS); keratan sulfate biosynthetic process (TAS); keratan sulfate metabolic process (TAS); post-translational protein modification (TAS); protein N-linked glycosylation (ISS); protein phosphorylation (IEA); sialylation (ISS); small molecule metabolic process (TAS)
GO component: Golgi membrane (TAS); extracellular vesicular exosome (IDA); integral component of Golgi membrane (IEA); membrane (IDA)
Domains: Glycosyl transferase, family 29; Sialyltransferase